(+)-alpha-Pinene
KEGG compound C06306
Also called: (1R,5R)-2,6,6-Trimethylbicyclo[3.1.1]hept-2-ene

## Properties
- Formula: C10H16
- Exact mass: 136.1252
- Mol weight: 136.23

## Reactions
- Geranyl diphosphate <=> (+)-alpha-Pinene + Diphosphate (R09974, EC 4.2.3.121)

## Classification
- Lipids > PR  Prenol lipids > PR01 Isoprenoids > PR0102 C10 isoprenoids (monoterpenes) > PR010212 Bicyclic monoterpenoids
- Phytochemical compounds > Terpenoids > Monoterpenoids (C10) > Cyclic monoterpenes

## Cross-references
- CAS: 7785-70-8
- PubChem: 8542
- LIPIDMAPS: LMPR0102120012
- KNApSAcK: C00034999
- PDB-CCD: TMH[PDBj]
- NIKKAJI: J95.399G
